Pathway figure: Traumatic brain injury induces region-specific glutamate metabolism changes as measured by multiple mass spectrometry methods
Paper: Traumatic brain injury induces region-specific glutamate metabolism changes as measured by multiple mass spectrometry methods. James L. Sowers, et al. iScience. 2021 Oct 22;24(10):103108. PMC8479783, F7

Caption: Glutamate oxidation via the TCA cycle coupled to the urea cycle after TBIThis schematic illustrates how glutamate can be used as an alternative fuel source when pyruvate carbons are prevented from entering the TCA cycle (bold arrows). The blue shaded metabolites represent the metabolites participating in glutamate metabolism. Bolded metabolites represent molecules measured in this study. Pyruvate and lactate metabolites are shaded in purple to illustrate that glycolysis and the TCA cycle are decoupled from one another, following acute TBI. Select enzymes discussed are italicized. TBI is known to damage and impair pyruvate dehydrogenase and coenzyme A (CoASH). This pathway bypasses the need for the first several steps of the TCA cycle that couple glucose metabolism to the TCA cycle and are blocked in the context of TBI. The TCA cycle continues on to generate high energy intermediates (red and dark purple) that facilitate oxidative phosphorylation. This pathway ultimately produces citrulline, nitric oxide (NO) by nitric oxide synthases and urea via the arginine to ornithine branch. This figure was created with BioRender.com.
